# ModE3 regulon

Organism: Ralstonia pickettii 12J
Source: RegPrecise 3
Regulator type: Transcription factor
Regulation mode: repressor (activator)
Size: 5 genes in 2 operons
Method: comparative genomics reconstruction; positions are relative to the first gene's start codon

Regulated operons:
- tupB. Site: TCATGCAGCATCCGACATAA at -52 (score 5.2). Genes: tupB (Rpic_2244): Tungstate ABC-type transporter, substrate-binding protein.
- modE3-H16_A1022-H16_A1023-H16_A1024. Site: TTATGTCGGATGCTGCATGA at -126 (score 5.2). Genes: modE3 (Rpic_2243): Molybdate-responsive transcriptional regulator ModE2; H16_A1022 (Rpic_2242): Putative ABC-type transporter, permease protein; H16_A1023 (Rpic_2241): Putative heme-binding protein; H16_A1024 (Rpic_2240): Conserved hypothetical protein, DUF924.

Biological process: Tungsten homeostasis
Effector: Tungsten
Regulator family: ModE
Regulator locus tag: Rpic_2243
Regulog: ModE3 - Ralstonia
